A compound

## Properties
* Formula: C14H11NO4S
* Exact mass: 289.0409
* Mol weight: 289.3064

The compound described above: N-(6-Oxo-6H-dibenzo[b,d]pyran-3-yl)methanesulfonamide
KEGG compound C14965

## Cross-references
* PubChem: 17395963
* ChEBI: 79489
* NIKKAJI: J2.791.377F
